Betaine degradation in Sus scrofa (Pig)

Class: Amine and polyamine degradation

Sub-pathway: sarcosine from betaine
Step 1 of 2: Betaine--homocysteine S-methyltransferase 1, gene BHMT, UniProt Q95332, EC 2.1.1.5
  L-homocysteine + glycine betaine => N,N-dimethylglycine + L-methionine [RHEA:22336] PMID:8798461
  Cofactors: Zn(2+)
  Regulation: Inhibited by dimethylglycine and methylthioacetate.
  Location: Cytoplasm, cytosol. Nucleus
  Function: Involved in the regulation of homocysteine metabolism. Converts betaine and homocysteine to dimethylglycine and methionine, respectively. This reaction is also required for the irreversible oxidation of choline.
